Vincristine
Oryctolagus cuniculus, Comparative Toxicogenomics Database, MeSH D014750

Interactions in context:
- ABCC1 protein results in increased export of Vincristine (PMID 17404811)
- Cyclosporine inhibits the reaction [ABCC1 protein results in increased export of Vincristine] (PMID 17404811)
- Indomethacin inhibits the reaction [ABCC1 protein results in increased export of Vincristine] (PMID 17404811)
- Probenecid inhibits the reaction [ABCC1 protein results in increased export of Vincristine] (PMID 17404811)
